Main signaling pathways within cancer cells
The Tumor Microenvironment: Signal Transduction. Xianhong Zhang, et al. Biomolecules. 2024 Apr;14(4). PMC11048169, F1

Schematic diagram of the main signaling pathways within cancer cells. The ErbB/EGFR signaling pathway is abnormally activated, which can couple with the PI3K/AKT/mTORC and p53 signaling pathways, thereby regulating the growth and migration of tumor cells. Rb: retinoblastoma protein; E2F1: E2F transcription factor 1; DP1: D prostanoid receptor subtype 1; CHK1: checkpoint kinase 1; CHK2: checkpoint kinase 2; INPP4B: Inositol Polyphosphate 4-phosphatase type II; PTEN: phosphatase and tensin homolog; PIP1: plasma membrane intrinsic protein 1; MDM2: murine double minute 2; AMPKα: AMP-activated protein kinase α; HIF-1α: hypoxia inducible factor-1α; HIF-1β: hypoxia inducible factor-1β; VEGF: vascular endothelial-derived growth factor; HNF4: hepatocyte nuclear factor 4; Bax: BCL2-Associated X; NOXA: phorbol-12-myristate-13-acetate; PUMA: p53 upregulated modulator of apoptosis; B-raf: B-Raf proto-oncogene; ERK: extracellular signal-regulated kinase; RSK: Ribosomal S6 kinase; LKB1: liver kinase B1; MO25: mouse protein-25; STRAD: STE20-related adaptor; TSC1: tuberous sclerosis complex subunit 1; TSC2: tuberous sclerosis complex subunit 2; ULK1: UNC-52-like kinase 1; ATG13: autophagy-related protein 13; FIP200: FAK family kinase-interacting protein of 200 kDa; DNAPK: DNA-dependent protein kinase; ATM: ataxia-telangiectasia mutated proteins; ATR: ataxia telangiectasia mutated and Rad3-related; CHK1: checkpoint kinase 1; CHK2: checkpoint kinase 2; Ub: ubiquitin; Me: methylate; Ac: acetylation; Su: SUMO, small ubiquitin-like modifier; CBP: CREB binding protein; PCAF: p300/CBP-associated factor; SET7/9: (su(var)-3–9,enhancer-of-zeste,trithorax) domain-containing protein 7/9; PRMT5: Protein arginine methyltransferase 5; SUMO1–3: small ubiquitin-like modifier 1–3; TIP60: tat-interacting protein 60; PCAF: P300/CBP-associated factor

Possible Homo sapiens genes, matched automatically to the figure's text: EGFR, ERBB3, ERBB4, GRB2, INPP4B, ATM, ATR, PTEN, MAP3K1, MDM2, MAP2, MAP2K4, TSC2, FOXO1, ATG13, JUN, CDK4, CDK6, MYC, FOS, BAX, BCL2, MCL1
